Reaction: H(+) [side 1] + ADP [side 1] + 1-[(8Z,11Z,14Z)-icosatrienoyl]-sn-glycero-3-phosphocholine [side 2] + phosphate [side 1] = ATP [side 1] + 1-[(8Z,11Z,14Z)-icosatrienoyl]-sn-glycero-3-phosphocholine [side 1] + H2O [side 1]
Mass and charge balanced. Transport between compartments.
Compounds:
- H(+) (MNXM1; mnx:PROTON), H, charge 1, SMILES [H+]
- ADP (MNXM40333; chebi:456216), C10H12N5O10P2, charge -3, SMILES NC1=NC=NC2=C1N=CN2[C@@H]1O[C@H](COP(=O)([O-])OP(=O)([O-])[O-])[C@@H](O)[C@H]1O
- 1-[(8Z,11Z,14Z)-icosatrienoyl]-sn-glycero-3-phosphocholine (MNXM60757; chebi:86256), C28H52NO7P, charge 0, SMILES CCCCC/C=C\C/C=C\C/C=C\CCCCCCC(=O)OC[C@@H](O)COP(=O)([O-])OCC[N+](C)(C)C
- phosphate (MNXM9; chebi:43474), HO4P, charge -2, SMILES [H]OP(=O)([O-])[O-]
- ATP (MNXM3; chebi:30616), C10H12N5O13P3, charge -4, SMILES NC1=NC=NC2=C1N=CN2[C@@H]1O[C@H](COP(=O)([O-])OP(=O)([O-])OP(=O)([O-])[O-])[C@@H](O)[C@H]1O
- H2O (WATER; mnx:WATER), H2O, charge 0, SMILES [H]O[H]

The same reaction in each source database:
- BiGG: ADP C10H12N5O10P2 [cytosol] + H+ [cytosol] + Phosphate [cytosol] + 1-Dihomo-Linolenoylglycerophosphocholine (20:3, Delta 8, 11, 14), Lysopc A C20:3 [extracellular] = ATP C10H12N5O13P3 [cytosol] + H2O H2O [cytosol] + 1-Dihomo-Linolenoylglycerophosphocholine (20:3, Delta 8, 11, 14), Lysopc A C20:3 [cytosol]

Names: Transport of 1-Dihomo-Linolenoylglycerophosphocholine (20:3, Delta 8, 11, 14), Lysopc A C20:3

Source identifiers: BiGG PCHOLN203_HSABCt
MetaNetX MNXR160404
